CD4528
Homo sapiens, Comparative Toxicogenomics Database, MeSH C505748

Interactions in context:
- CD4528 promotes the reaction [VDR protein binds to RXRA protein] (PMID 15860548)
- CD4528 binds to and results in increased activity of VDR protein (PMID 15860548)
